alpha-methylbenzylaminobenzotriazole
Rattus norvegicus, Comparative Toxicogenomics Database, MeSH C059849

Interactions in context:
- alpha-methylbenzylaminobenzotriazole inhibits the reaction [BL 11282 promotes the reaction [Glucose results in increased secretion of INS1 protein]] (PMID 17922229)
